Type: protein
Organism: Homo sapiens

Curated causal relations that act on it:
LATS1 (Serine/threonine-protein kinase LATS1) up-regulates the activity of [this protein] by phosphorylation at Thr7 (tRLELKLD).
  Evidence (PMID 25723520): LATS1 and LATS2 phosphorylate [this protein] to modulate assembly of the tetratricopeptide repeat subcomplex of APC/C Overall, these results suggest that LATS1/2 are novel kinases involved in APC/C phosphorylation and indicate a direct regulatory link between LATS1/2 and APC/C Here, we demonstrate that LATS1 phosphorylates the Thr7 (T7) residue of the APC/C component [this protein] directly

LATS2 (Serine/threonine-protein kinase LATS2) up-regulates the activity of [this protein] by phosphorylation at Thr7 (tRLELKLD).
  Evidence (PMID 25723520): LATS1 and LATS2 phosphorylate [this protein] to modulate assembly of the tetratricopeptide repeat subcomplex of APC/C Overall, these results suggest that LATS1/2 are novel kinases involved in APC/C phosphorylation and indicate a direct regulatory link between LATS1/2 and APC/C

Regulated entity: CDC26
Identifier: Q8NHZ8
Protein name: Anaphase-promoting complex subunit CDC26